Reaction catalysed:
- all-trans-beta-carotene + 4 reduced [2Fe-2S]-[ferredoxin] + 2 O2 + 4 H(+) = all-trans-zeaxanthin + 4 oxidized [2Fe-2S]-[ferredoxin] + 2 H2O
Rhea reactions: all-trans-beta-carotene + 4 reduced [2Fe-2S]-[ferredoxin] + 2 O2 + 4 H(+) = all-trans-zeaxanthin + 4 oxidized [2Fe-2S]-[ferredoxin] + 2 H2O (RHEA:30331)
Pathways recorded on its proteins:
- Carotenoid biosynthesis; astaxanthin biosynthesis (2)
- Carotenoid biosynthesis; zeaxanthin biosynthesis (1)

Swiss-Prot proteins (10 in 8 organisms):
- Arabidopsis thaliana (Mouse-ear cress): BETA-OHASE 1 (Q9SZZ8), BETA-OHASE 2 (Q9LTG0)
- Capsicum annuum (Capsicum pepper): CA1 (O49815), CA2 (O49814)
- Gentiana lutea (Yellow gentian): BHY (B3SGL0)
- Haematococcus lacustris (Green alga) (Haematococcus pluvialis): CRTZ (Q9SPK6)
- Oncidium hybrid cultivar (Orchid): BHY (C3VEQ1)
- Pantoea ananas (Erwinia uredovora): crtZ (P21688)
- Paracoccus sp. (strain N81106 / MBIC 01143) (Agrobacterium aurantiacum): crtZ (P54973)
- Paracoccus sp. (strain PC1) (Alcaligenes sp. (strain PC1)): crtZ (Q44262)

This is EC 1.14.15.24, beta-carotene 3-hydroxylase.
Other names: beta-carotene 3,3'-monooxygenase
Class: Oxidoreductases (EC 1.-.-.-) > Acting on paired donors, with incorporation or reduction of molecular oxygen. The oxygen incorporated need not be derived from O2 (EC 1.14.-.-) > With reduced iron-sulfur protein as one donor, and incorporation of one atom of oxygen (EC 1.14.15.-)
Comments:
- Also acts on other carotenoids with a beta-end group.
- In some species canthaxanthin is the preferred substrate.
- Formerly EC 1.14.13.129.
